SBML model, repository Pikarz/reactome-sim: PIPs transport between early endosome and Golgi membranes

Publication: PMID 16954148
Annotated as: Reactome R-HSA-1660537, GO:0045332

The phosphoinositide phosphatidylinositol 3,5-bisphosphate (PI(3,5)P2) is exported from the early endosome membrane to the Golgi membrane (Rutherford et al. 2006).

Compartments: early endosome membrane GO:0031901; Golgi membrane GO:0000139

Species
- PI(3,5)P2 [early endosome membrane] [early endosome membrane]: symbol species_1806205; Reactome R-ALL-1806205. Derived from a Reactome SimpleEntity. This is a small compound
- PI(3,5)P2 [Golgi membrane] [Golgi membrane]: symbol species_1806290; Reactome R-ALL-1806290. Derived from a Reactome SimpleEntity. This is a small compound

Reactions
1. PI(3,5)P2 transports from the early endosome membrane to the Golgi membrane: PI(3,5)P2 [early endosome membrane] [early endosome membrane] => PI(3,5)P2 [Golgi membrane] [Golgi membrane]
   Reactome R-HSA-1675896, GO:0034498, PMID 16954148
   Phosphatidylinositol 3,5-bisphosphate (PI(3,5)P2) translocates from the early endosome membrane to the Golgi membrane (Rutherford et al. 2006).